WDR55 (Homo sapiens): relations recorded in Comparative Toxicogenomics Database
Gene-to-gene relations here were derived automatically, often by joining two papers through a shared chemical. They need not mean that one gene acts on the other.

WDR55 is affected by Arsenic [PMID 25304211]; CGP 52608 [PMID 28238834]; FR900359 [PMID 37730182]; Resveratrol [PMID 23557933]; aristolochic acid A [PMID 33212167]; atrazine [PMID 22378314]; bisphenol A [PMID 25047013, 31601247]; doxorubicin [PMID 29803840]; ivermectin [PMID 32959892]; sunitinib [PMID 31533062].
WDR55 is in a complex with RORA.